Caption: Interacting signaling pathways within the ASH neuron regulate the strength of sensory responses. The sensory activation pathway (gold) depolarizes the neuron, leading to synaptic vesicle release and excitatory signaling to downstream aversive locomotory circuitry. Ca2+ entering through L-VGCCs, responsible for optically measurable somal Ca2+ transients, provides negative feedback on depolarization (dashed box). 5-HT signaling (red) inhibits this Ca2+-mediated inhibition, and therefore disinhibits depolarization. Finally, OA signaling (blue) blocks sensory-dependent depolarization through OCTR-1, Go, and GIRK channels. Identity of signaling proteins indicated by text above and below pathways. Corresponding mutants shown in parentheses.
Paper: Reduced Ca2+ transient amplitudes may signify increased or decreased depolarization depending on the neuromodulatory signaling pathway. Arunima Debnath, et al. Front Neurosci. 2022;16:931328. PMC9354622, F7
Pathway figure: Reduced Ca2+ transient amplitudes may signify increased or decreased depolarization depending on the neuromodulatory signaling pathway
